Organism: Mus musculus (Mouse)

Member: Leukotriene C4 synthase, gene Ltc4s, UniProt Q60860, EC 4.4.1.20, 2.5.1.-
  leukotriene A4 + glutathione => leukotriene C4 [RHEA:17617] PMID:11319240, PMID:8706658
  (13S,14S)-epoxy-(4Z,7Z,9E,11E,16Z,19Z)-docosahexaenoate + glutathione => (13R)-S-glutathionyl-(14S)-hydroxy-(4Z,7Z,9E,11E,16Z,19Z)-docosahexaenoate [RHEA:53508]
  Regulation: Inhibited by MK886.
  Location: Nucleus outer membrane; Multi-pass membrane protein. Endoplasmic reticulum membrane; Multi-pass membrane protein. Nucleus membrane; Multi-pass membrane protein
  Evidence for the pathway: by similarity
Member: Glutathione S-transferase 3, mitochondrial, gene Mgst3, UniProt Q9CPU4, EC 2.5.1.-, 1.11.1.-, 4.4.1.20
  leukotriene A4 + glutathione => leukotriene C4 [RHEA:17617]
  15-deoxy-Delta(12,14)-prostaglandin J2 + glutathione => 15-deoxy-Delta(12,14)-prostaglandin J2-S-(R)-glutathione [RHEA:75963]
  (5S)-hydroperoxy-(6E,8Z,11Z,14Z)-eicosatetraenoate + 2 glutathione => (5S)-hydroxy-(6E,8Z,11Z,14Z)-eicosatetraenoate + glutathione disulfide + H2O [RHEA:48620]
  Location: Mitochondrion outer membrane; Multi-pass membrane protein
  Function: Displays both glutathione S-transferase and glutathione peroxidase activities toward oxyeicosanoids. Catalyzes the Michael addition reaction of reduced glutathione (GSH) to electrophilic eicosanoids to form GSH adducts, as part of detoxification or metabolic shunt processes. Mediates GSH conjugation to leukotriene A4 to form the sulfidopeptide leukotriene C4. Metabolizes cyclopentenone prostanoids, specifically mediates GSH addition at C9 within the cyclopentenone ring of 15-deoxy-Delta12,14-prostaglandin J2 (15dPGJ2) to form 15dPGJ2-glutathione. L-cysteine cannot substitute for GSH. Catalyzes the reduction of eicosanoid peroxides to yield eicosanoid hydroxides.
  Evidence for the pathway: by similarity
Member: Phospholipase A2 group V, gene Pla2g5, UniProt P97391, EC 3.1.1.4
  a 1,2-diacyl-sn-glycero-3-phosphocholine + H2O = a 1-acyl-sn-glycero-3-phosphocholine + a fatty acid + H(+) [RHEA:15801] PMID:14962950
  1-hexadecanoyl-2-(9Z-octadecenoyl)-sn-glycero-3-phosphocholine + H2O => 1-hexadecanoyl-sn-glycero-3-phosphocholine + (9Z)-octadecenoate + H(+) [RHEA:38779] PMID:14962950
  1-hexadecanoyl-2-(5Z,8Z,11Z,14Z-eicosatetraenoyl)-sn-glycero-3-phosphocholine + H2O => 1-hexadecanoyl-sn-glycero-3-phosphocholine + (5Z,8Z,11Z,14Z)-eicosatetraenoate + H(+) [RHEA:40427]
  1-hexadecanoyl-2-(9Z,12Z-octadecadienoyl)-sn-glycero-3-phosphoethanolamine + H2O => 1-hexadecanoyl-sn-glycero-3-phosphoethanolamine + (9Z,12Z)-octadecadienoate + H(+) [RHEA:40815]
  1-hexadecanoyl-2-(5Z,8Z,11Z,14Z-eicosatetraenoyl)-sn-glycero-3-phosphoethanolamine + H2O => 1-hexadecanoyl-sn-glycero-3-phosphoethanolamine + (5Z,8Z,11Z,14Z)-eicosatetraenoate + H(+) [RHEA:40431]
  1-octadecanoyl-2-(5Z,8Z,11Z,14Z-eicosatetraenoyl)-sn-glycero-3-phospho-(1D-myo-inositol) + H2O => 1-octadecanoyl-sn-glycero-3-phospho-(1D-myo-inositol) + (5Z,8Z,11Z,14Z)-eicosatetraenoate + H(+) [RHEA:41215]
  1-hexadecanoyl-2-(9Z-octadecenoyl)-sn-glycero-3-phosphoglycerol + H2O => 1-hexadecanoyl-sn-glycero-3-phosphoglycerol + (9Z)-octadecenoate + H(+) [RHEA:44524] PMID:14962950
  N-hexadecanoyl-1,2-di-(9Z-octadecenoyl)-sn-glycero-3-phosphoethanolamine + H2O => N-hexadecanoyl-1-(9Z-octadecenoyl)-sn-glycero-3-phosphoethanolamine + (9Z)-octadecenoate + H(+) [RHEA:45424]
  1'-[1,2-di-(9Z-octadecenoyl)-sn-glycero-3-phospho]-3'-[1-(9Z-octadecenoyl)-sn-glycero-3-phospho]-glycerol + H2O => 1',3'-bis-[1-(9Z-octadecenoyl)-sn-glycero-3-phospho]-glycerol + (9Z)-octadecenoate + H(+) [RHEA:40467]
  1',3'-bis[1,2-di-(9Z-octadecenoyl)-sn-glycero-3-phospho]-glycerol + H2O => 1'-[1,2-di-(9Z-octadecenoyl)-sn-glycero-3-phospho]-3'-[1-(9Z-octadecenoyl)-sn-glycero-3-phospho]-glycerol + (9Z)-octadecenoate + H(+) [RHEA:40463]
  Cofactors: Ca(2+)
  Location: Secreted. Cell membrane. Cytoplasmic vesicle, phagosome. Recycling endosome. Golgi apparatus, cis-Golgi network. Golgi apparatus, trans-Golgi network
  Evidence for the pathway: by similarity

Pathway: leukotriene C4 biosynthesis (lipid metabolism) in Mus musculus (Mouse).
